Respiratory syncytial virus genome transcription

Organism: Homo sapiens
Source: Reactome R-HSA-9828642

Part of: Respiratory syncytial virus (RSV) genome replication, transcription and translation

The negative sense, single-stranded RNA (-ssRNA) genome of the respiratory syncytial virus (RSV) is transcribed into 10 positive sense messenger RNAs that encode 11 viral proteins. The 10 viral mRNAs, going from the 3' end, are: 1C (NS1) mRNA,1B (NS2) mRNA, N mRNA, P mRNA, M mRNA, SH mRNA, G mRNA, F mRNA, M2 mRNA, and L mRNA. Except for the M2 mRNA, each mRNA contains a single open reading frame (ORF). The two overlapping open reading frames (ORFs) of the M2 mRNA are translated into two distinct proteins, M2-1 and M2-2.
The N mRNA encodes the nucleoprotein, while the L and P mRNAs encode the large polymerase subunit and the phosphoprotein polymerase cofactor subunit, respectively, of the RNA-dependent RNA polymerase complex (RdRP). The M2-1 mRNA encodes a transcription processivity factor, while the M2-2 mRNA encodes a nonstructural protein that regulates the switch between transcription and genome replication. The SH, G and F mRNAs encode three proteins that are embedded in the viral envelope: small hydrophobic protein, attachment protein and fusion protein, respectively. The secreted isoform of G protein (sG), involved in mediation of immune evasion, and the truncated form of SH (SHt), are translated from G mRNA and SH mRNA, respectively, through the usage of an alternative start codon. The NS1 and NS2 mRNAs encode nonstructural proteins that function together to inhibit apoptosis and interferon response in infected cells. All RSV mRNAs undergo 5' capping and 3' polyadenylation, performed by the viral RdRP. For review, please refer to Battles and McLellan 2019.
Evidence (PubMed): 30723301

Steps, following the curated links (steps without a link are placed after those that make their inputs):

(1) Polyadenylation of respiratory syncytial virus subgenomic positive-sense mRNAs
The RNA-dependent RNA polymerase complex (RdRP) of the respiratory syncytial virus (RSV) possesses poly(A) tail synthesis activity and all RSV mRNA, but not genomic RNAs, are polyadenylated (Mason et al. 2004). The polyA tail is present in 1C (NS1) mRNA (Dickens et al. 1984, Collins and Wertz 1985, Mason et al. 2004), 1B (NS2) mRNA (Dickens et al. 1984, Venkatesan et al. 1983, Collins and Wertz 1985, Mason et al. 2004), N mRNA (Dickens et al. 1984, Venkatesan et al. 1983, Mason et al. 2004), P mRNA (Dickens et al. 1984, Venkatesan et al. 1983, Mason et al. 2004), M mRNA (Dickens et a. 1984, Venkatesan et al. 1983, Mason et al. 2004), SH mRNA (Dickens et al. 1984, Mason et al. 2004), G mRNA (Dickens et al. 1984, Mason et al. 2004), F mRNA (Dickens et al. 1984, Mason et al. 2004), M2 mRNA (Dickens et al. 1984, Mason et al. 2004), and L mRNA (Dickens et al. 1984, Collins et al. 1987, Fearns and Collins 1999, Mason et al. 2004). The polyadenylation signal in M mRNA is not conserved (Satake and Venkatesan 1984). The polyadenylation signal is part of the gene end (GE) signal found at the end of each of the ten RSV genes (Kuo et al. 1996).
RSV m7G(5')pppGm-mRNAs:RdRP:p-M2-1 + ATP => RdRP:p-M2-1 + PPi + RSV m7G(5')pppAm-capped, polyadenylated mRNAs
Takes place in: cytosol
Catalyst: RSV m7G(5')pppGm-mRNAs:RdRP:p-M2-1, poly(A) RNA polymerase activity (active unit: L:Mg2+) (EC 2.7.7.19)
Where:
  RSV m7G(5')pppGm-mRNAs:RdRP:p-M2-1 = complex of m7G(5')pppGm-respiratory syncytial virus subgenomic positive-sense mRNAs, RdRP:p-M2-1
  m7G(5')pppGm-respiratory syncytial virus subgenomic positive-sense mRNAs = any of m7G(5')pppGm-NS1 mRNA (KT992094), m7G(5')pppGm-NS2 mRNA (KT992094), m7G(5')pppGm-N mRNA (KT992094), m7G(5')pppGm-P mRNA (KT992094), m7G(5')pppGm-M mRNA (KT992094), m7G(5')pppGm-SH mRNA (KT992094), m7G(5')pppGm-G mRNA (KT992094), m7G(5')pppGm-F mRNA (KT992094), m7G(5')pppGm-M2 mRNA (KT992094), m7G(5')pppGm-L mRNA (KT992094)
  m7G(5')pppGm-NS1 mRNA (KT992094): with 5'-end (N7-methyl 5'-triphospho-guanosine)-(2'-O-methyl-adenosine)(2−) residue at 45
  m7G(5')pppGm-NS2 mRNA (KT992094): with 5'-end (N7-methyl 5'-triphospho-guanosine)-(2'-O-methyl-adenosine)(2−) residue at 596
  m7G(5')pppGm-N mRNA (KT992094): with 5'-end (N7-methyl 5'-triphospho-guanosine)-(2'-O-methyl-adenosine)(2−) residue at 1126
  m7G(5')pppGm-P mRNA (KT992094): with 5'-end (N7-methyl 5'-triphospho-guanosine)-(2'-O-methyl-adenosine)(2−) residue at 2330
  m7G(5')pppGm-M mRNA (KT992094): with 5'-end (N7-methyl 5'-triphospho-guanosine)-(2'-O-methyl-adenosine)(2−) residue at 3253
  m7G(5')pppGm-SH mRNA (KT992094): with 5'-end (N7-methyl 5'-triphospho-guanosine)-(2'-O-methyl-adenosine)(2−) residue at 4220
  m7G(5')pppGm-G mRNA (KT992094): with 5'-end (N7-methyl 5'-triphospho-guanosine)-(2'-O-methyl-adenosine)(2−) residue at 4674
  m7G(5')pppGm-F mRNA (KT992094): with 7-methylguanosine 5'-triphosphate(2−) group at 5649
  m7G(5')pppGm-M2 mRNA (KT992094): with 5'-end (N7-methyl 5'-triphospho-guanosine)-(2'-O-methyl-adenosine)(2−) residue at 7598
  m7G(5')pppGm-L mRNA (KT992094): with 5'-end (N7-methyl 5'-triphospho-guanosine)-(2'-O-methyl-adenosine)(2−) residue at 8491
  RdRP:p-M2-1 = complex of p-M2-1 tetramer, RdRP
  p-M2-1 tetramer = complex of 4 p-M2-1:Zn2+
  p-M2-1:Zn2+ = complex of p-M2-1, Zn2+
  p-M2-1: with O-phospho-L-serine at 58, O-phospho-L-serine at 61
  RdRP = complex of L:Mg2+, P tetramer
  L:Mg2+ = complex of Nascent L, Mg2+
  P tetramer = complex of 4 p-P
  p-P: with O-phospho-L-serine at 54, O-phospho-L-serine at 116, O-phospho-L-serine at 117, O-phospho-L-serine at 119, O-phospho-L-serine at 156, O-phospho-L-serine at 232, O-phospho-L-serine at 237, O-phospho-L-threonine at 108
  RSV m7G(5')pppAm-capped, polyadenylated mRNAs = any of m7G(5')pppAm-capped,polyadenylated 1C mRNA (KT992094), m7G(5')pppAm-capped,polyadenylated 1B mRNA (KT992094), m7G(5')pppAm-capped,polyadenylated N mRNA (KT992094), m7G(5')pppAm-capped,polyadenylated P mRNA (KT992094), m7G(5')pppAm-capped,polyadenylated M mRNA (KT992094), m7G(5')pppAm-capped,polyadenylated SH mRNA (KT992094), m7G(5')pppAm-capped,polyadenylated G mRNA (KT992094), m7G(5')pppAm-capped,polyadenylated F mRNA (KT992094), m7G(5')pppAm-capped,polyadenylated M2 mRNA (KT992094), m7G(5')pppAm-capped,polyadenylated L mRNA (KT992094)
  m7G(5')pppAm-capped,polyadenylated 1C mRNA (KT992094): with poly (A) tail [cytosol] at 576, 5'-end (N7-methyl 5'-triphospho-guanosine)-(2'-O-methyl-adenosine)(2−) residue at 45
  m7G(5')pppAm-capped,polyadenylated 1B mRNA (KT992094): with poly (A) tail [cytosol] at 1098, 5'-end (N7-methyl 5'-triphospho-guanosine)-(2'-O-methyl-adenosine)(2−) residue at 596
  m7G(5')pppAm-capped,polyadenylated N mRNA (KT992094): with poly (A) tail [cytosol] at 2328, 5'-end (N7-methyl 5'-triphospho-guanosine)-(2'-O-methyl-adenosine)(2−) residue at 1126
  m7G(5')pppAm-capped,polyadenylated P mRNA (KT992094): with poly (A) tail [cytosol] at 3243, 5'-end (N7-methyl 5'-triphospho-guanosine)-(2'-O-methyl-adenosine)(2−) residue at 2330
  m7G(5')pppAm-capped,polyadenylated M mRNA (KT992094): with 5'-end (N7-methyl 5'-triphospho-guanosine)-(2'-O-methyl-adenosine)(2−) residue at 3253, poly (A) tail [cytosol] at 4210
  m7G(5')pppAm-capped,polyadenylated SH mRNA (KT992094): with poly (A) tail [cytosol] at 4629, 5'-end (N7-methyl 5'-triphospho-guanosine)-(2'-O-methyl-adenosine)(2−) residue at 4220
  m7G(5')pppAm-capped,polyadenylated G mRNA (KT992094): with 5'-end (N7-methyl 5'-triphospho-guanosine)-(2'-O-methyl-adenosine)(2−) residue at 4674, poly (A) tail [cytosol] at 5596
  m7G(5')pppAm-capped,polyadenylated F mRNA (KT992094): with poly (A) tail [cytosol] at 7551, 7-methylguanosine 5'-triphosphate(2−) group at 5649
  m7G(5')pppAm-capped,polyadenylated M2 mRNA (KT992094): with poly (A) tail [cytosol] at 8558, 5'-end (N7-methyl 5'-triphospho-guanosine)-(2'-O-methyl-adenosine)(2−) residue at 7598
  m7G(5')pppAm-capped,polyadenylated L mRNA (KT992094): with 5'-end (N7-methyl 5'-triphospho-guanosine)-(2'-O-methyl-adenosine)(2−) residue at 8491, poly (A) tail [cytosol] at 15068
Evidence (PubMed): 2998021, 15356293, 6699948, 9847343, 6572388, 6492254, 8794332, 2440043
Leads to: step 7
Leads on, in another pathway, to: NS1 (1C) mRNA is translated into protein NS1 (1C) (in Translation of respiratory syncytial virus mRNAs); M2 mRNA is translated into protein M2-1 (in Translation of respiratory syncytial virus mRNAs); M mRNA is translated into protein M (in Translation of respiratory syncytial virus mRNAs); L mRNA is translated into protein L (in Translation of respiratory syncytial virus mRNAs); G mRNA is translated into membrane-bound G protein (in Translation of respiratory syncytial virus mRNAs); M2 mRNA is translated into protein M2-2 (in Translation of respiratory syncytial virus mRNAs); NS2 (1B) mRNA is translated into protein NS2 (in Translation of respiratory syncytial virus mRNAs); N mRNA is translated into protein N (in Translation of respiratory syncytial virus mRNAs); P mRNA is translated into protein P (in Translation of respiratory syncytial virus mRNAs); SH mRNA is translated into protein SHt (in Translation of respiratory syncytial virus mRNAs); G mRNA is translated into nascent secreted G protein (in Translation of respiratory syncytial virus mRNAs); F mRNA is translated into nascent protein F (in Translation of respiratory syncytial virus mRNAs); SH mRNA is translated into protein SH (in Translation of respiratory syncytial virus mRNAs)

(2) RdRP binds hRSV nucleocapsid
Binding of P protein to N protein enables loading of the RNA-driven RNA polymerase (RdRP) complex to the ribonucleocapsid of the respiratory syncytial virus (RSV). The RdRP complex consists of P protein (cofactor) and L protein (catalytic subunit). M2-1 protein, which acts as a processivity factor, is also associated with the RdRP complex. While some studies describe M2-1 as a constitutive subunit of the RdRP complex, other studies consider it to be an accessory subunit as the replication can proceed without it, albeit with reduced efficacy (reviewed in Fearns and Deval 2016). Residues 172-176 of the P protein, as well as the adjacent charged residues play an important role in the interaction with the N protein and efficient viral replication and transcription (Lu et al. 2002). The nine C-terminal amino acids of P protein may be sufficient for binding to the ribonucleocapsid (Tran et al. 2007; Shapiro et al. 2014). In particular, the C-terminal phenylalanine (F241) of P protein was shown to play an important role in anchoring P protein to N protein (Khodjoyan et al. 2022). Based on RNA-free assays, the N-terminus of P protein may also contribute to its binding to the N protein (Galloux et al. 2015). A hydrophobic pocket in the N-terminal core domain of the N protein acts as a P protein binding domain (Galloux et al. 2012). Viral proteins N, L, P, and M2-1, and the genomic RSV RNA form the RNA synthesis ribonucleoprotein (RNP) complex (reviewed by Cao et al. 2021). This complex serves as a template for RNA replication, generating the (+) RNA antigenome and the (-) RNA genome, as well as for RNA transcription, producing capped and polyadenylated mRNAs.
hRSV A nucleocapsid + RdRP:p-M2-1 => RdRP:p-M2-1:hRSV A nucleocapsid
Takes place in: cytosol
Where:
  hRSV A nucleocapsid = complex of hRSV A genomic (-)ssRNA (KT992094), 80 Protein N hendecamer, 129 Protein N decamer
  Protein N hendecamer = complex of 11 p-N
  p-N: with O4'-phospho-L-tyrosine at 38
  Protein N decamer = complex of 10 p-N
  RdRP:p-M2-1:hRSV A nucleocapsid = complex of hRSV A nucleocapsid, RdRP:p-M2-1
Evidence (PubMed): 17170452, 22623798, 36614009, 27575793, 11861854, 31953395, 34063087, 25407889, 25568210
Follows, from another pathway: Protein M2-1 tetramers bind protein P tetramer (in Maturation of hRSV A proteins)
Leads to: step 3

(3) Transcription of respiratory syncytial virus subgenomic positive sense mRNAs
The RNA-dependent RNA polymerase complex (RdRP) of the human respiratory syncytial virus (RSV) is composed of large polymerase subunit L, which harbors catalytic activity, phosphoprotein polymerase cofactor subunit P, and transcription processivity factor M2-1. RdRP transcribes the RSV's negative sense, single-stranded RNA (-ssRNA) genome into 10 positive sense messenger RNAs that encode 11 viral proteins. The 10 viral mRNAs are: 1C (NS1) mRNA, 1B (NS2) mRNA, N mRNA, P mRNA, M mRNA, SH mRNA, G mRNA, F mRNA, M2 mRNA, and L mRNA. UV-based mapping shows that the 10 RSV genes are transcribed as a single transcriptional unit, with transcription of an individual gene depending on the prior transcription of all preceding genes (Dickens et al. 1984). The genomic RNA contains the 3' leader region of 44 nucleotides and the 5' trailer region, which are important for transcription initiation and termination, respectively. In addition, each RSV gene is preceded by a conserved GS (gene-start) motif and followed by a conserved GE (gene-end) motif, which regulate initiation and termination of transcription, respectively, of individual genes (Kuo et al. 1996; Kuo et al. 1997). GS signals in conjunction with nucleotides 36-45 of the 3' leader region are sufficient to direct accurate initiation of mRNA synthesis, with spacing between transcription signals being important (McGivern et al. 2005). M2-1 acts as a transcription processivity factor and its function depends on the Cys3-His1 motif consisting of 3 conserved cysteine residues C7, C15, and C21 and one conserved histidine residue, H25 (Tang et al. 2001).
NS1 mRNA is transcribed from the NS1 gene at the very 3' end of the RSV genome (Dickens et al. 1984, Collins and Wertz 1985, Evans et al. 1996) while NS2 mRNA is transcribed from the NS2 gene, located 5' terminally to the NS1 gene (Dickens et al. 1984, Venkatesan et al. 1983, Collins and Wertz 1985, Evans et al. 1996). While individual NS1 and NS2 mRNAs are thought to predominate, a dicistronic mRNA, containing both the NS1 and NS2 mRNA sequences separated by an intergenic sequence, has been reported (Collins and Wertz 1985). N mRNA is transcribed from the N gene (Venkatesan et al. 1983, Dickens et al. 1984). P mRNA is transcribed from the P gene (Venkatesan et al. 1983, Dickens et al. 1984). M mRNA is transcribed from the M gene (Venkatesan et al. 1983, Satake and Venkatesan 1984, Dickens et al. 1984). SH mRNA is transcribed from the SH gene (Dickens et al. 1984). G mRNA is transcribed from the G gene (Dickens et al. 1984). F mRNA is transcribed from the F gene (Dickens et al. 1984, Elango et al. 1985). M2 mRNA is transcribed from the M2 gene (Collins et al. 1987, Kuo et al. 1996, Fearns and Collins 1999). Dicistronic mRNAs F-M2 and M2-L as well as polycistronic G-F-M2 mRNA can also be detected (Fearns and Collins 1999). L mRNA is transcribed from the L gene (Collins et al. 1987, Kuo et al. 1996, Fearns and Collins 1999). As the GS motif of the L gene lies upstream of the GE motif of the M2 gene, the latter occupying nucleotides 56-68 of the L gene (Collins et al. 1987, Kuo et al. 1996), only a smaller portion of L gene transcripts are full-length polyadenylated mRNAs. A larger portion are truncated polyadenylated transcripts (Collins et al. 1987). Full-length L mRNA is present at ~1/6 of the level of M2 mRNA throughout the course of infection (Fearns and Collins 1999). Dicistronic M2-L mRNA can also be detected (Fearns and Collins 1999).
Heat shock protein HSPA8 (HSC70) positively regulates transcription of viral mRNAs (Munday et al. 2015), consistent with previous reports that RSV transcription requires, in addition to the RdRP complex, the presence of host cell factors (Barik 1992).
M2-2 promotes the switch from transcription of viral genes to replication of the viral genome for virion assembly (Bermingham et and Collins 1999). M2-2-mediated inhibition of transcription may require phosphorylation of the P protein on particular sites (Asenjo and Villanueva 2016).
NTP(4-) + RdRP:p-M2-1:hRSV A nucleocapsid => hRSV A nascent mRNAs:RdRP:p-M2-1
Takes place in: cytosol
Catalyst: RdRP:p-M2-1:hRSV A nucleocapsid, RNA-directed RNA polymerase activity (active unit: L:Mg2+) (EC 2.7.7.48)
Positive regulators: HSPA8(2-646) (active unit: HSPA8(2-646))
Inhibitors (-): M2-2
Where:
  NTP(4-) = nucleoside 5'-triphoshate(4-)
  hRSV A nascent mRNAs:RdRP:p-M2-1 = complex of Respiratory syncytial virus subgenomic positive-sense mRNAs, RdRP:p-M2-1
  Respiratory syncytial virus subgenomic positive-sense mRNAs = any of Nascent NS1 mRNA (KT992094), Nascent NS2 mRNA (KT992094), Nascent N mRNA (KT992094), Nascent P mRNA (KT992094), Nascent M mRNA (KT992094), Nascent SH mRNA (KT992094), Nascent G mRNA (KT992094), Nascent F mRNA (KT992094), Nascent M2 mRNA (KT992094), Nascent L mRNA (KT992094)
Evidence (PubMed): 15681446, 2998021, 6699948, 6572388, 6492254, 9188557, 10500164, 8794332, 11689613, 1404620, 2987829, 9847343, 8864205, 26474524, 2440043
Leads to: step 4

(4) L protein acts as a cap N7 methyltransferase to modify RSV mRNAs
5' capping of respiratory syncytial virus (RSV) mRNAs is catalyzed by the polyribonucleotidyl transferase and methyltransferase domains of the catalytic subunit L of the RNA-dependent RNA polymerase (RdRP) complex. The capping of RSV mRNAs is a two-step process, involving cap0 and then cap1 creation. The so-called cap0, labeled m7GpppG- as all RSV transcripts start with guanidine (Liuzzi et al. 2005), is created through N7 methylation catalyzed by the methyltransferase domain of the L protein. The complex of L and P proteins is sufficient for the N7-methylation to occur. In RSV, N7-methylation (cap0 creation) precedes 2'-O-methylation (cap1 creation) (Sutto-Ortiz et al. 2021). 5' capping was confirmed in: 1C (NS1) mRNA (Collins and Wertz 1985; Liuzzi et al. 2005), 1B (NS2) mRNA (Collins and Wertz 1985; Liuzzi et al. 2005), N mRNA (Liuzzi et al. 2005), P mRNA (Liuzzi et al. 2005), M mRNA (Satake and Venkatesan 1984; Liuzzi et al. 2005), SH mRNA (Liuzzi et al. 2005), G mRNA (Liuzzi et al. 2005), F mRNA (Elango et al. 1985; Liuzzi et al. 2005), M2 mRNA (Liuzzi et al. 2005), and L mRNA (Liuzzi et al. 2005).
S-adenosyl-L-methionine + GTP + hRSV A nascent mRNAs:RdRP:p-M2-1 + H2O => S-adenosyl-L-homocysteine + RSV m7GpppG-mRNAs:RdRP:p-M2-1 + Pi + PPi
Takes place in: cytosol
Catalyst: hRSV A nascent mRNAs:RdRP:p-M2-1, mRNA 5'-cap (guanine-N7-)-methyltransferase activity (active unit: L:Mg2+) (EC 2.1.1.56)
Where:
  S-adenosyl-L-methionine = S-adenosyl-L-methionine zwitterion
  S-adenosyl-L-homocysteine = S-adenosyl-L-homocysteine zwitterion
  RSV m7GpppG-mRNAs:RdRP:p-M2-1 = complex of m7GpppG-respiratory syncytial virus subgenomic positive-sense mRNAs, RdRP:p-M2-1
  m7GpppG-respiratory syncytial virus subgenomic positive-sense mRNAs = any of m7GpppG-NS1 mRNA (KT992094), m7GpppG-NS2 mRNA (KT992094), m7GpppG-N mRNA (KT992094), m7GpppG-P mRNA (KT992094), m7GpppG-M mRNA (KT992094), m7GpppG-SH mRNA (KT992094), m7GpppG-G mRNA (KT992094), m7GpppG-F mRNA (KT992094), m7GpppG-M2 mRNA (KT992094), m7GpppG-L mRNA (KT992094)
  m7GpppG-NS1 mRNA (KT992094): with 7-methylguanosine 5'-triphosphate(2−) group at 45
  m7GpppG-NS2 mRNA (KT992094): with 7-methylguanosine 5'-triphosphate(2−) group at 596
  m7GpppG-N mRNA (KT992094): with 7-methylguanosine 5'-triphosphate(2−) group at 1126
  m7GpppG-P mRNA (KT992094): with 7-methylguanosine 5'-triphosphate(2−) group at 2330
  m7GpppG-M mRNA (KT992094): with 7-methylguanosine 5'-triphosphate(2−) group at 3253
  m7GpppG-SH mRNA (KT992094): with 7-methylguanosine 5'-triphosphate(2−) group at 4220
  m7GpppG-G mRNA (KT992094): with 7-methylguanosine 5'-triphosphate(2−) group at 4674
  m7GpppG-F mRNA (KT992094): with 7-methylguanosine 5'-triphosphate(2−) group at 5649
  m7GpppG-M2 mRNA (KT992094): with 7-methylguanosine 5'-triphosphate(2−) group at 7598
  m7GpppG-L mRNA (KT992094): with 7-methylguanosine 5'-triphosphate(2−) group at 8491
Evidence (PubMed): 2998021, 2987829, 6699948, 33956914, 16189012
Leads to: step 5

(5) L protein acts as a cap 2'-O-methyltransferase to modify RSV mRNAs
5' capping of respiratory syncytial virus (RSV) mRNAs is catalyzed by the polyribonucleotidyl transferase and methyltransferase domains of the catalytic subunit L of the RNA-dependent RNA polymerase (RdRP) complex (Liuzzi et al. 2005). The so-called cap0, labeled m7GpppG- as all RSV transcripts start with guanidine (Liuzzi et al. 2005), is created first, followed by cap methylation and creation of cap1, labeled m7G(5')pppGm- (Liuzzi et al. 2005, Sutto-Ortiz et al. 2021). Cap methylation is not essential for transcription of RSV mRNAs (Liuzzi et al. 2005). The methyltransferase domain of the L protein is required for 2'-O-methylation and creation of cap1, and the complex of L and P proteins is sufficient for the 2'-O-methylation to occur (Sutto-Ortiz et al. 2021).
S-adenosyl-L-methionine + RSV m7GpppG-mRNAs:RdRP:p-M2-1 => RSV m7G(5')pppGm-mRNAs:RdRP:p-M2-1 + S-adenosyl-L-homocysteine
Takes place in: cytosol
Catalyst: RSV m7GpppG-mRNAs:RdRP:p-M2-1, methyltransferase cap1 activity (active unit: L:Mg2+) (EC 2.1.1.57)
Evidence (PubMed): 33956914, 16189012

(6) Lumicitabine binds RdRP on nucleocapsid
Lumicitabine (ALS-8176) is an orally administered nucleoside analog targeting the RSV polymerase. Two phase 2 trials showed mixed safety and efficacy results in reducing viral load in patients (DeVincenzo et al., 2015; Oey et al., 2023).
lumicitabine + RdRP:p-M2-1:hRSV A nucleocapsid => lumicitabine:RdRP:p-M2-1:nucleocapsid
Takes place in: cytosol
Where:
  lumicitabine = Lumicitabine [PubChem Compound:89658382]
  lumicitabine:RdRP:p-M2-1:nucleocapsid = complex of lumicitabine, RdRP:p-M2-1:hRSV A nucleocapsid
Evidence (PubMed): 37467213, 26580997

(7) Asvasiran binds N mRNA
Asvasiran (ALN-RSV01) is a naked siRNA targeting the RSV nucleocapsid protein. It was safe and efficient in two phase 2 trials, reducing bronchiolitis obliterans syndrome in lung transplant patients infected with RSV (Zamora et al., 2011; Gottlieb et al., 2015). In an earlier phase 2 study, asvasiran reduced the number of infected adult volunteers experimentally inoculated with RSV (DeVincenzo et al., 2010). Asvasiran is applied intranasally or as inhalation (reviewed in Loo et al., 2023).
asvasiran (472406334) (RNA) + m7G(5')pppAm-capped,polyadenylated N mRNA (KT992094) => asvasiran:N mRNA
Takes place in: cytosol
Where:
  asvasiran:N mRNA = complex of asvasiran (472406334) (RNA), m7G(5')pppAm-capped,polyadenylated N mRNA (KT992094)
Evidence (PubMed): 20851929, 26452996, 20421463, 37186073

Participating genes (2): 472406334, HSPA8
Human respiratory syncytial virus A genes: KT992094
Human respiratory syncytial virus A2 genes: L, M2-1, M2-2, N, P